4,7-phenanthroline
Homo sapiens, Comparative Toxicogenomics Database, MeSH C053487

4,7-phenanthroline results in decreased activity of protein:
- AHR (PMID 8738555)

Interactions in context:
- 4,7-phenanthroline inhibits the reaction [AHR promotes the reaction [Tetrachlorodibenzodioxin results in decreased uptake of Glucose]] (PMID 8738555)

Effects on cell and tissue processes:
- 4,7-phenanthroline analog inhibits the reaction [Hexachlorobenzene results in increased cell chemotaxis], in Endometrium, Stromal Cells, Cell Line, Transformed (PMID 35181438)
- 4,7-phenanthroline analog inhibits the reaction [Hexachlorobenzene results in increased wound healing, spreading of cells], in Endometrium, Stromal Cells, Cell Line, Transformed (PMID 35181438)
